DNA N4-methylcytosine
KEGG compound C03110

## Properties
  Formula: C10H16N3O7P(C5H8O5PR)n(C5H8O5PR)n

## Reactions
  S-Adenosyl-L-methionine + DNA cytosine <=> S-Adenosyl-L-homocysteine + DNA N4-methylcytosine (R03003, EC 2.1.1.113)

## Comment
  Generic compound in reaction hierarchy

## Cross-references
  PubChem: 6006
